Transcriptional and posttranslational regulation of programmed-death ligand 1 (PD-L1) by Nuclear factorKB (NFKB)
NF-κB and Its Role in Checkpoint Control. Annika C. Betzler, et al. Int J Mol Sci. 2020 Jun;21(11):3949. PMC7312739, Figure 1

Transcriptional and posttranslational regulation of programmed-death ligand 1 (PD-L1) by Nuclear factor-κB (NF-κB). Nuclear factor κB (NF-κB) is involved in transcriptional and posttranslational regulation of programmed-death ligand 1 (PD-L1) in immune and tumor cells. Toll-like receptor (TLR)- and cytokine receptor-signaling induce NF-κB activation and trigger its nuclear translocation enabling its binding to the PD-L1 promoter [,,]. TLR- and tumor necrosis factor receptor (TNFR)-signaling activate the canonical NF-κB pathway by signaling via the IκB kinase (IKK) complex []. The exact mechanisms by which interferon γ (IFNγ) and interleukin-17 (IL-17) activate NF-κB are not completely understood. Aberrant expression of the oncogenes B cell lymphoma 3 (Bcl3) and mucin1 (MUC1) or epidermal growth factor receptor (EGFR) mutations are also described to induce NF-κB-mediated PD-L1 transcription [,,]. NF-κB post-translationally regulates PD-L1 expression by inducing transcription of the COP9 signalosome complex subunit 5 (COPS5) gene encoding the fifth element of the COP9 signalosome (CSN5), which deubiquitinates and therefore stabilizes PD-L1 []. All of these mechanisms lead to high PD-L1 expression on tumor cells thereby contributing to tumor immune escape. Arrows indicate paths to NF-κB activation, dotted arrows indicate protein translation and translocation, T-bars indicate inhibition. was created with BioRender.com.

Possible Homo sapiens genes, matched automatically to the figure's text: IFNG, MUC1, EGFR, BCL3
